Arabidopsis thaliana: transport reactions

Source: AraCyc

Reactions:
- maltose [in] => maltose [out] (RXN-14351)
   enzyme: AT5G17523.1, encoded by AT5G17523.1; evidence: computational
   enzyme: AT5G17520.1, encoded by AT5G17520.1; evidence: computational
- ATP [in] + L-glutamine [out] + H2O [in] => ADP [in] + phosphate [in] + L-glutamine [in] + H+ [in] (EC 3.6.3.21; ABC-12-RXN)
   enzyme: polar-amino-acid-transporting ATPase, encoded by AT3G55090.1, AT2G39350.1, AT2G37360.1, AT4G25750.1, AT5G13580.1, AT3G55130.1, AT1G31770.1; evidence: computational
- H+ [out] + cytosine [out] => cytosine [in] + H+ [in] (TRANS-RXN-199)
   enzyme: AT1G28230.1, encoded by AT1G28230.1; evidence: computational
- a phospholipid [in] + ATP [in] + H2O [in] => a phospholipid [out] + ADP [in] + phosphate [in] + H+ [in] (EC 3.6.3.1; 3.6.3.1-RXN; location: cytosol to out)
   enzyme: Mg2+-ATPase, encoded by AT1G72700.1, AT5G44240.1, AT1G59820.1, AT3G13900.1, AT1G54280.1, AT1G26130.2, AT5G04930.1, AT3G25610.1, AT1G13210.1, AT1G17500.1, AT3G18700.1, AT3G27870.1; evidence: computational
   enzyme: Phospholipid-translocating ATPase, encoded by AT1G68710.3; evidence: computational
- ATP [in] + ferric dicitrate [out] + H2O [in] => ADP [in] + phosphate [in] + ferric dicitrate [in] + H+ [in] (EC 3.6.3.34; ABC-9-RXN)
   enzyme: iron-chelate-transporting ATPase, encoded by AT4G15230.1, AT4G15236.1, AT3G53480.1; evidence: computational
   enzyme: transport of ferric dicitrate, encoded by AT2G37280.3, AT4G15215.11; evidence: computational
- heme b [in] + ATP [in] + H2O [in] <=> heme b [out] + ADP [in] + phosphate [in] + H+ [in] (EC 3.6.3.41; 3.6.3.41-RXN)
   enzyme: heme-transporting ATPase, encoded by AT1G63270.1; evidence: computational
- 2 L-methionine [out] + 2 H+ [out] <=> 2 L-methionine [in] + 2 H+ [in] (RXN-14652)
   enzyme: Cotransport of L-methionine and H+, encoded by AT1G58360.1; evidence: computational
- K+ [out] => K+ [in] (TRANS-RXN-186)
   enzyme: potassium channel, encoded by AT4G18290.2; evidence: computational
   enzyme: potassium channel, encoded by AKT1 (AT2G26650.1); evidence: experimental, PMID 8555458
   enzyme: potassium channel, encoded by KAT1 (AT5G46240.1); evidence: experimental, PMID 8966547
- Na+ [in] + ATP [in] + H2O [in] <=> Na+ [out] + ADP [in] + phosphate [in] + H+ [in] (EC 3.6.3.15; 3.6.3.15-RXN)
   enzyme: Na+-transporting two-sector ATPase, encoded by AT1G76030.1, AT4G38510.5, AT1G20260.1; evidence: computational
- ATP [cytosol] + H2O [cytosol] + phosphate [out] => ADP [in] + 2 phosphate [in] + H+ [in] (EC 3.6.3.27; ABC-27-RXN)
   enzyme: phosphate-transporting ATPase, encoded by AT2G29650.1, AT3G54700.1, AT1G67940.1, AT5G43350.1, AT2G38940.1; evidence: computational
   enzyme: AT2G38060.2, encoded by AT2G38060.2
- an (aminoalkyl)phosphonate [in] + ATP [out] + H2O [out] => an (aminoalkyl)phosphonate [out] + ADP [out] + phosphate [out] + H+ [out] (EC 7.3.2.2; TRANS-RXN-238)
   enzyme: AT2G26910.1, encoded by AT2G26910.1; evidence: computational
- maltose [out] + ATP [in] + H2O [in] => maltose [in] + ADP [in] + phosphate [in] + H+ [in] (EC 3.6.3.19; 3.6.3.19-RXN)
   enzyme: maltose-transporting ATPase, encoded by AT3G13640.1, AT3G25620.2, AT4G19210.1, AT1G53270.1, AT2G41700.1; evidence: computational
- an Fe(III)-siderophore [out] + H2O [in] + ATP [in] => an Fe(III)-siderophore [in] + phosphate [in] + ADP [in] + H+ [in] (EC 3.6.3.34; 3.6.3.34-RXN)
   enzyme: iron-chelate-transporting ATPase, encoded by AT2G29940.1, AT5G44110.1, AT3G30842.1, AT2G36380.1; evidence: computational
- α-D-galactofuranose [out] + ATP [in] + H2O [in] => α-D-galactofuranose [in] + phosphate [in] + ADP [in] + H+ [in] (EC 3.6.3; TRANS-RXN0-491)
   enzyme: Transport of α-D-galactofuranose, encoded by AT5G02270.2; evidence: computational
- Mn2+ [out] + H2O [in] + ATP [in] <=> Mn2+ [in] + ADP [in] + phosphate [in] + H+ [in] (EC 3.6.3.35; 3.6.3.35-RXN; location: extracellular space to cytosol)
   enzyme: manganese-transporting ATPase, encoded by AT1G10130.1; evidence: experimental, PMID 18567829
- β-D-galactofuranose [out] + ATP [in] + H2O [in] => β-D-galactofuranose [in] + ADP [in] + phosphate [in] + H+ [in] (EC 7.5.2.9; TRANS-RXN0-492)
   enzyme: Transport of β-D-galactofuranose, encoded by AT5G02270.2; evidence: computational
- caffeine [out] + H+ [out] => caffeine [in] + H+ [in] (TRANS-RXN-202)
   enzyme: AT1G28230.1, encoded by AT1G28230.1; evidence: computational
- Cu2+ [out] + ATP [out] + H2O [out] <=> Cu2+ [in] + ADP [out] + phosphate [out] + H+ [out] (EC 3.6.3; TRANS-RXN-178)
   enzyme: Cu transporting P-type ATPase, encoded by AT4G37270.1, AT5G21930.1; evidence: computational
   enzyme: Cu-ATPase, encoded by HMA1; evidence: experimental, PMID 16282320
   enzyme: copper-transporting ATPase, encoded by AT4G33520.2; located in chloroplast membrane; evidence: experimental, PMID 12782727, 9188794
   enzyme: Cu transporting P-type ATPase, encoded by AT4G33520.2; located in chloroplast membrane; evidence: computational
   enzyme: Cu transporting P-type ATPase, encoded by PAA2; evidence: experimental, PMID 15772282
- a long-chain acyl-CoA + H2O + ATP <=> a long-chain acyl-CoA + phosphate + ADP + H+ (EC 3.6.3.47; 3.6.3.47-RXN; location: peroxisomal membrane; transport across a membrane, sides not stored in this copy)
   enzyme: fatty-acyl-CoA-transporting ATPase, encoded by AT1G54350.1, AT4G39850.3; evidence: computational
- sucrose [out] + H+ [out] => sucrose [in] + H+ [in] (TRANS-RXN-244)
   enzyme: AT1G71880.1, encoded by AT1G71880.1; evidence: computational
   enzyme: AT1G22710.1, encoded by AT1G22710.1; evidence: computational
- K+ [out] + Na+ [in] => K+ [in] + Na+ [out] (TRANS-RXN-188)
   enzyme: potassium-sodium symporter, encoded by AT4G10310.1; evidence: computational
- 2 L-alanine [out] + 2 H+ [out] <=> 2 L-alanine [in] + 2 H+ [in] (RXN-14648)
   enzyme: Cotransport of L-alanine and H+, encoded by AT1G58360.1; evidence: computational
- 2 L-phenylalanine [out] + 2 H+ [out] <=> 2 L-phenylalanine [in] + 2 H+ [in] (RXN-14646)
   enzyme: Cotransport of L-phenylalanine and H+, encoded by AT1G58360.1; evidence: computational
- 2 L-serine [out] + 2 H+ [out] <=> 2 L-serine [in] + 2 H+ [in] (RXN-14650)
   enzyme: Cotransport of L-serine and H+, encoded by AT1G58360.1; evidence: computational
- Ca2+ [in] + ATP [out] + H2O [out] <=> Ca2+ [out] + ADP [out] + phosphate [out] + H+ [out] (EC 3.6.3; TRANS-RXN-193)
   enzyme: calcium-transporting ATPase, encoded by AT1G27770.1; evidence: computational
- cis-zeatin [out] + H+ [out] => cis-zeatin [in] + H+ [in] (TRANS-RXN-201)
   enzyme: cis-zeatin transporter, encoded by AT2G33750.1; evidence: computational
- Cd2+ [out] + ATP [out] + H2O [out] <=> Cd2+ [in] + ADP [out] + phosphate [out] + H+ [out] (EC 3.6.3.46; 3.6.3.46-RXN)
   enzyme: cadmium-transporting ATPase, encoded by AT5G50330.1, AT2G39190.2, AT5G64940.1, AT1G79600.1, AT5G24810.2, AT1G61640.1, AT3G53510.1, AT4G28620.1, AT4G31390.1, AT3G24190.1, AT1G65950.1, AT2G40090.1, AT4G01660.1, AT5G05200.1, AT3G07700.3, AT1G71810.1, AT5G58270.1, AT4G24810.2, AT1G11390.1, AT4G28630.1, AT5G24970.2; evidence: computational
- 2 glycine [out] + 2 H+ [out] <=> 2 glycine [in] + 2 H+ [in] (RXN-14651)
   enzyme: Cotransport of L-glycine and H+, encoded by AT1G58360.1; evidence: computational
- H+ [in] + H2O [in] + ATP [in] <=> 2 H+ [out] + ADP [in] + phosphate [in] (EC 3.6.3.6; 3.6.3.6-RXN; location: extracellular space to cytosol)
   enzyme: H+-exporting ATPase, encoded by AT1G17260.1, AT4G38510.5, AT5G62670.1, AT2G18960.1, AT4G11730.1, AT3G42640.1, AT1G76030.1, AT1G80660.1, AT4G30190.2, AT5G57350.1, AT2G07560.1, AT1G20260.1; evidence: computational
   enzyme: hydrogen-exporting ATPase, phosphorylative mechanism, encoded by AT3G47950.1; evidence: computational, PMID 11532165
   enzyme: hydrogen-exporting ATPase, phosphorylative mechanism, encoded by AT3G60330.1; evidence: computational
   enzyme: plasma membrane H+-ATPase, encoded by AT2G24520.2; evidence: computational
- taurine [out] + ATP [in] + H2O [in] => taurine [in] + ADP [in] + phosphate [in] + H+ [in] (EC 3.6.3.36; ABC-64-RXN)
   enzyme: taurine-transporting ATPase, encoded by AT3G16340.1; evidence: computational
- adenosine [out] + H+ [out] => adenosine [in] + H+ [in] (TRANS-RXN-203)
   enzyme: AT1G28230.1, encoded by AT1G28230.1; evidence: computational
- a monosaccharide [out] + H2O [in] + ATP [in] <=> a monosaccharide [in] + phosphate [in] + ADP [in] (EC 3.6.3.17; 3.6.3.17-RXN)
   enzyme: monosaccharide-transporting ATPase, encoded by AT5G60740.1, AT3G13220.1, AT1G15520.1, AT2G37010.1; evidence: computational
- glucose [in] => glucose [out] (RXN-14352)
   enzyme: AT5G16150.1, encoded by AT5G16150.1; evidence: computational
- arbutin [out] + H+ [out] => arbutin [in] + H+ [in] (TRANS-RXN-247)
   enzyme: AT1G22710.1, encoded by AT1G22710.1; evidence: computational
- 2 H+ [in] => 2 H+ [out] (TRANS-RXN-218)
   enzyme: electron transporter, transferring electrons from cytochrome b6/f complex of photosystem II, encoded by AT4G03280.1; evidence: computational
- nitrate [out] + ATP [in] + H2O [in] => nitrate [in] + ADP [in] + phosphate [in] + H+ [in] (EC 3.6.3.26; 3.6.3.26-RXN)
   enzyme: Nitrate-transporting ATPase, encoded by AT3G45650.2; evidence: computational
- a quaternary amine [out] + H2O [in] + ATP [in] => a quaternary amine [in] + phosphate [in] + ADP [in] + H+ [in] (EC 3.6.3.32; RXN-8638)
   enzyme: quaternary-amine-transporting ATPase, encoded by AT3G47750.1; evidence: computational
- salicin [out] + H+ [out] => salicin [in] + H+ [in] (TRANS-RXN-246)
   enzyme: AT1G22710.1, encoded by AT1G22710.1; evidence: computational
- glutathione [in] + ATP [in] + H2O [in] => glutathione [out] + ADP [in] + phosphate [in] + H+ [in] (EC 3.6.3; RXN0-21)
   enzyme: AT3G55100.1, encoded by AT3G55100.1; evidence: computational
   enzyme: AT5G52860.1, encoded by AT5G52860.1; evidence: computational
   enzyme: glutathione exporter, encoded by AT5G19410.2; evidence: computational
- Ca2+ [out] + H2O [out] + ATP [out] <=> Ca2+ [in] + ADP [out] + phosphate [out] + H+ [out] (EC 3.6.3.8; 3.6.3.8-RXN; location: Golgi membrane)
   enzyme: calcium-transporting ATPase, encoded by AT5G57110.1; evidence: computational, experimental, PMID 10748247, 12805592, 14648121
   enzyme: calcium-transporting ATPase, encoded by AT3G21180.1; evidence: experimental, PMID 15197266
   enzyme: calcium-transporting ATPase, encoded by AT1G10130.1; evidence: computational, experimental, PMID 18567829, 12805592, 10433975
   enzyme: calcium-transporting ATPase, encoded by AT5G53010.1, AT3G57330.1; evidence: computational
   enzyme: calcium-transporting ATPase, encoded by AT1G07810.1; evidence: experimental, PMID 9238019
   enzyme: calcium-transporting ATPase, encoded by AT2G22950.1, AT1G07670.1, AT2G41560.1; evidence: computational, PMID 12805592
   enzyme: calcium-transporting ATPase, encoded by AT4G37640.1; evidence: computational, experimental, PMID 12805592, 10631259
   enzyme: calcium-transporting ATPase, encoded by AT1G27770.1; evidence: author statement, computational, PMID 9009223, 8234257, 12805592
   enzyme: Ca2+-transporting ATPase, encoded by AT3G63380.1, AT5G23630.1, AT3G22910.1; evidence: computational
   enzyme: calcium-transporting ATPase, encoded by AT4G37270.1; evidence: experimental, PMID 18252706
   enzyme: calcium-transporting ATPase, encoded by AT4G29900.1; evidence: computational, PMID 10748247, 12805592
   enzyme: calcium-transporting ATPase, encoded by AT4G00900.1; evidence: computational, PMID 12805592, 10433975
- trans-zeatin [out] + H+ [out] => trans-zeatin [in] + H+ [in] (TRANS-RXN-200)
   enzyme: trans-zeatin transporter, encoded by AT2G33750.1; evidence: computational
- L-cysteine [in] + ATP [in] + H2O [in] => L-cysteine [out] + ADP [in] + phosphate [in] + H+ [in] (EC 3.6.3.21; RXN0-3)
   enzyme: AT3G55100.1, encoded by AT3G55100.1; evidence: computational
   enzyme: L-cysteine exporter, encoded by AT5G19410.2; evidence: computational
   enzyme: AT5G52860.1, encoded by AT5G52860.1; evidence: computational
- cis-zeatin riboside [out] + H+ [out] => cis-zeatin riboside [in] + H+ [in] (TRANS-RXN-205)
   enzyme: AT1G28230.1, encoded by AT1G28230.1; evidence: computational
- K+ [out] => K+ [in] (TRANS-RXN-185; location: extracellular space to cytosol)
   enzyme: calcium-activated outward-rectifying potassium channel, encoded by KCO1 (AT5G55630.1); evidence: experimental, PMID 9184204
- trans-zeatin riboside [out] + H+ [out] => trans-zeatin riboside [in] + H+ [in] (TRANS-RXN-204)
   enzyme: AT1G28230.1, encoded by AT1G28230.1; evidence: computational
- Ca2+ [in] + ATP [in] + H2O [in] <=> Ca2+ [out] + ADP [in] + phosphate [in] + H+ [in] (EC 3.6.3; TRANS-RXN-194)
   enzyme: calmodulin-stimulated calcium-ATPase, encoded by AT3G22910.1, AT3G63380.1; evidence: computational
   enzyme: calcium-transporting ATPase, encoded by AT4G37640.1, AT3G57330.1, AT2G22950.1; evidence: computational
- Cu+ [in] + ATP [in] + H2O [in] <=> Cu+ [out] + ADP [in] + phosphate [in] + H+ [in] (EC 3.6.3.54; RXN-14455)
   enzyme: ATPase, coupled to transmembrane movement of ions, phosphorylative mechanism, encoded by AT5G44790.1; evidence: computational
   enzyme: ATPase, coupled to transmembrane movement of ions, phosphorylative mechanism, encoded by AT4G33520.2; located in chloroplast membrane; evidence: computational
- thiamine diphosphate [in] + phosphate [in] + n H+ [out] => thiamine triphosphate [in] + H2O [in] + n H+ [in] (RXN0-7041)
   enzyme: thiamin triphosphate synthase, encoded by ATCG00470.1; evidence: computational
- maltose [out] + H+ [out] => maltose [in] + H+ [in] (TRANS-RXN-245)
   enzyme: AT1G71880.1, encoded by AT1G71880.1; evidence: computational
   enzyme: AT1G22710.1, encoded by AT1G22710.1; evidence: computational
- arsenite [in] + H2O [in] + ATP [in] => arsenite [out] + phosphate [in] + ADP [in] + H+ [in] (EC 3.6.3.16; 3.6.3.16-RXN)
   enzyme: arsenite-transporting ATPase, encoded by AT5G60730.1, AT3G10350.2, AT1G01910.1; evidence: computational
- a lipopolysaccharide [in] + H2O [in] + ATP [in] => a lipopolysaccharide [out] + phosphate [in] + ADP [in] + H+ [in] (EC 3.6.3.39; 3.6.3.39-RXN)
   enzyme: lipopolysaccharide-transporting ATPase, encoded by AT5G03910.1; evidence: computational
- ATP [in] + H2O [in] + H+ [in] + K+ [out] <=> ADP [in] + phosphate [in] + H+ [in] + K+ [in] + H+ [in] (EC 3.6.3.10; 3.6.3.10-RXN)
   enzyme: H+/K+-exchanging ATPase, encoded by AT2G34200.1; evidence: computational
- purine [out] + H+ [out] => purine [in] + H+ [in] (TRANS-RXN-195)
   enzyme: purine permease, encoded by AT1G28230.1; evidence: computational
- 4-hydroxybenzoate [in] + H+ [out] => 4-hydroxybenzoate [out] + H+ [in] (TRANS-RXN0-233)
   enzyme: Transport of 4-hydroxybenzoate, encoded by AT2G28780.1; evidence: computational
- taurine [out] + ATP [in] + H2O [in] <=> taurine [in] + ADP [in] + phosphate [in] + H+ [in] (EC 3.6.3.36; 3.6.3.36-RXN)
   enzyme: taurine-transporting ATPase, encoded by AT3G16340.1; evidence: computational
- K+ [in] => K+ [out] (TRANS-RXN-190)
   enzyme: potassium transporter, encoded by KUP1 (AT2G30070.1); evidence: experimental, PMID 12376644
- a xenobiotic [in] + H2O [in] + ATP [in] <=> a xenobiotic [out] + phosphate [in] + ADP [in] (EC 3.6.3.44; 3.6.3.44-RXN; location: extracellular space to cytosol)
   enzyme: xenobiotic-transporting ATPase, encoded by AT3G59140.1, AT4G28630.1, AT3G55320.1, AT4G01830.1, AT1G02530.1, AT1G28010.1, AT1G15210.1, AT3G28345.1, AT2G34660.1, AT3G28380.1, AT3G13090.1, AT2G39480.1, AT3G28860.1, AT3G60160.1, AT1G10680.1, AT1G04120.1, AT1G30420.1, AT3G28360.1, AT3G60970.1, AT1G07310.1, AT4G25960.1, AT5G58270.1, AT3G28390.1, AT1G02520.1, AT3G55110.1, AT3G62700.1, AT3G21090.1, AT5G46540.1, AT4G01820.1, AT1G27940.1, AT1G71330.1, AT3G13100.1, AT1G51500.1, AT1G30410.1, AT2G47800.1, AT5G03910.1, AT3G62150.1, AT4G28620.1, AT2G36910.1, AT3G13080.1; evidence: computational
   enzyme: xenobiotic-transporting ATPase, encoded by AT1G30400.1; evidence: experimental, PMID 9223346
   enzyme: xenobiotic-transporting ATPase, encoded by AT2G47000.1; evidence: experimental, PMID 16243904
   enzyme: Xenobiotic-transporting ATPase, encoded by AT3G21250.4, AT4G15233.1, AT4G18050.2, AT3G28415.2, AT2G07680.3; evidence: computational
- an O-acyl-L-carnitine [out] + L-carnitine [in] => an O-acyl-L-carnitine [in] + L-carnitine [out] (TRANS-RXN-177)
   enzyme: carnitine-acylcarnitine translocase, encoded by AT1G79900.1; located in mitochondrion; evidence: computational
- ATP [in] + L-arginine [out] + H2O [in] => ADP [in] + phosphate [in] + L-arginine [in] + H+ [in] (EC 3.6.3.21; ABC-4-RXN)
   enzyme: polar-amino-acid-transporting ATPase, encoded by AT4G27420.1, AT2G13610.1; evidence: computational
- sn-glycerol 3-phosphate [out] + ATP [in] + H2O [in] <=> sn-glycerol 3-phosphate [in] + ADP [in] + phosphate [in] + H+ [in] (EC 3.6.3.20; 3.6.3.20-RXN)
   enzyme: glycerol-3-phosphate-transporting ATPase, encoded by AT4G25220.1, AT3G47420.1, AT4G17550.1, AT1G30560.1; evidence: computational
- molybdate [out] + ATP [in] + H2O [in] <=> molybdate [in] + ADP [in] + phosphate [in] + H+ [in] (EC 3.6.3.29; 3.6.3.29-RXN)
   enzyme: molybdate-transporting ATPase, encoded by AT3G47790.1, AT1G71960.1, AT5G61740.1; evidence: computational
- sulfate [out] + ATP [in] + H2O [in] <=> sulfate [in] + ADP [in] + phosphate [in] (EC 3.6.3.25; TRANS-RXN4LZ-6845)
   enzyme: AT3G52310.1, encoded by AT3G52310.1; evidence: computational
   enzyme: AT5G06530.1, encoded by AT5G06530.1; evidence: computational
- 2 L-leucine [out] + 2 H+ [out] <=> 2 L-leucine [in] + 2 H+ [in] (RXN-14649)
   enzyme: Cotransport of L-leucine and H+, encoded by AT1G58360.1; evidence: computational
- 2 L-cysteine [out] + 2 H+ [out] <=> 2 L-cysteine [in] + 2 H+ [in] (RXN-14647)
   enzyme: Cotransport of L-cysteine and H+, encoded by AT1G58360.1; evidence: computational
- H+ [out] + aldehydo-L-galactonate [out] => aldehydo-L-galactonate [in] + H+ [in] (TRANS-RXN0-227)
   enzyme: AT4G36790.1, encoded by AT4G36790.1; evidence: computational
- ATP [in] + H2O [in] + an alkylphosphonate [out] <=> ADP [in] + phosphate [in] + an alkylphosphonate [in] + H+ [in] (EC 3.6.3.28; ABC-23-RXN)
   enzyme: phosphonate-transporting ATPase, encoded by AT2G26910.1; evidence: computational
- 4 H+ [in] => 4 H+ [out] (RXN-13519)
   enzyme: vectoral H+ export, encoded by AT3G62790.1, AT1G70760.1, AT4G28005.1; evidence: computational
   enzyme: NADH dehydrogenase (ubiquinone), encoded by ATCG00890.1, ATCG01250.1, AT1G16700.1, ATCG00430.1, AT2G07689.1; evidence: computational
   enzyme: disulfide oxidoreductase, encoded by AT4G05020.2; evidence: computational
   enzyme: AT2G07751, encoded by AT2G07751.1; evidence: computational
   enzyme: oxidoreductase, acting on NADH or NADPH, encoded by ATCG01100.1; evidence: computational
   enzyme: ATMG01275, encoded by ATMG01275.1; evidence: computational
   enzyme: AT2G07785, encoded by AT2G07785.1; evidence: computational
   enzyme: NADH dehydrogenase, encoded by AT2G29990.1; evidence: computational
- sulfate [out] + ATP [in] + H2O [in] => sulfate [in] + ADP [in] + phosphate [in] + H+ [in] (EC 3.6.3.25; 3.6.3.25-RXN)
   enzyme: sulfate-transporting ATPase, encoded by AT3G47740.1, AT3G47780.1, AT3G47730.1, AT3G52310.1, AT4G33460.1, AT1G66950.1, AT2G41700.1, AT5G61740.1, AT1G53390.1, AT3G47790.1, AT4G30300.1, AT1G65410.1, AT1G59870.1, AT5G14100.1, AT1G51460.1, AT5G06530.1, AT2G28070.1, AT1G17840.1, AT5G61700.1, AT2G01320.3; evidence: computational
   enzyme: Sulfate-transporting ATPase, encoded by AT3G47760.3, AT3G47770.2, AT5G61690.2, AT5G61730.2; evidence: computational
- ATP [in] + L-alanyl-γ-D-glutamyl-meso-diaminopimelate [out] + H2O [in] => L-alanyl-γ-D-glutamyl-meso-diaminopimelate [in] + ADP [in] + phosphate [in] + H+ [in] (EC 7.4.2.6; TRANS-RXN0-268)
   enzyme: AT3G10670.1, encoded by AT3G10670.1; evidence: computational
- ATP [in] + D-galactopyranose [out] + H2O [in] => ADP [in] + phosphate [in] + D-galactopyranose [in] + H+ [in] (EC 3.6.3.17; ABC-18-RXN)
   enzyme: monosaccharide-transporting ATPase, encoded by AT5G02270.2; evidence: computational
- Na+ [in] => Na+ [out] (TRANS-RXN-189)
   enzyme: AT4G10310.1, encoded by AT4G10310.1; evidence: computational
- Zn2+ [in] + ATP [in] + H2O [in] => Zn2+ [out] + ADP [in] + phosphate [in] + H+ [in] (EC 3.6.3.5; RXN0-5205)
   enzyme: Zn2+-exporting ATPase, encoded by AT2G19110.1, AT4G30110.1; evidence: computational
- ATP [in] + a ferric hydroxamate complex [out] + H2O [in] => ADP [in] + phosphate [in] + a ferric hydroxamate complex [in] (EC 3.6.3.34; ABC-11-RXN)
   enzyme: iron-chelate-transporting ATPase, encoded by AT2G29940.1, AT5G44110.1, AT2G36380.1, AT3G30842.1; evidence: computational
- ferric dicitrate [out] => ferric dicitrate [in] (RXN0-2261)
   enzyme: AT4G15215.11, encoded by AT4G15215.11; evidence: computational
   enzyme: AT3G53480.1, encoded by AT3G53480.1; evidence: computational
   enzyme: AT2G37280.3, encoded by AT2G37280.3; evidence: computational
   enzyme: AT4G15236.1, encoded by AT4G15236.1; evidence: computational
   enzyme: AT4G15230.1, encoded by AT4G15230.1; evidence: computational
- ATP [in] + putrescine [out] + H2O [in] => ADP [in] + phosphate [in] + putrescine [in] + H+ [in] (EC 3.6.3.31; ABC-25-RXN)
   enzyme: polyamine-transporting ATPase, encoded by AT1G31410.1, AT4G33460.1; evidence: computational
- ATP [out] + ADP [in] + phosphate [in] => ATP [in] + ADP [out] + phosphate [out] (TRANS-RXN-243)
   enzyme: AT1G15500.1, encoded by AT1G15500.1; evidence: computational
   enzyme: AT1G80300.1, encoded by AT1G80300.1; evidence: computational
- adenine [out] + H+ [out] => adenine [in] + H+ [in] (TRANS-RXN-198)
   enzyme: AT1G28230.1, encoded by AT1G28230.1; evidence: computational
- K+ [out] => K+ [in] (TRANS-RXN-187; location: extracellular space to unknown space)
   enzyme: stelar K+ outward rectifying channel, encoded by SKOR (AT3G02850.1); evidence: experimental, PMID 12678562
